Monogalactosyldiacylglycerol (1-(9Z,12Z)-octadecadienoyl,2-(4Z,7Z,10Z,13Z)-hexadecatetraenoyl, 18:2(9Z,12Z)/16:4(4Z,7Z,10Z,13Z)) (cpd30382) in ModelSEED biochemistry

Formed in:
- 4 NADPH + O2 + Oxidizedferredoxin + Monogalactosyldiacylglycerol (1-(9Z,12Z)-octadecadienoyl,2-(7Z,10Z,13Z)-hexadecatrienoyl, 18:2(9Z,12Z)/16:3(7Z,10Z,13Z)) <=> 2 H2O + 4 NADP + Reducedferredoxin + Monogalactosyldiacylglycerol (1-(9Z,12Z)-octadecadienoyl,2-(4Z,7Z,10Z,13Z)-hexadecatetraenoyl, 18:2(9Z,12Z)/16:4(4Z,7Z,10Z,13Z)) (rxn34970)
- 4 NADPH + O2 + Oxidizedferredoxin + Monogalactosyldiacylglycerol (1-(9Z,12Z)-octadecadienoyl,2-(4Z,7Z,10Z)-hexadecatrienoyl, 18:2(9Z,12Z)/16:3(4Z,7Z,10Z)) <=> 2 H2O + 4 NADP + Reducedferredoxin + Monogalactosyldiacylglycerol (1-(9Z,12Z)-octadecadienoyl,2-(4Z,7Z,10Z,13Z)-hexadecatetraenoyl, 18:2(9Z,12Z)/16:4(4Z,7Z,10Z,13Z)) (rxn34979)
- 4 NADPH + O2 + Oxidizedferredoxin + Monogalactosyldiacylglycerol (1-(9Z)-octadecenoyl,2-(4Z,7Z,10Z,13Z)-hexadecatetraenoyl, 18:1(9Z)/16:4(4Z,7Z,10Z,13Z)) <=> 2 H2O + 4 NADP + Reducedferredoxin + Monogalactosyldiacylglycerol (1-(9Z,12Z)-octadecadienoyl,2-(4Z,7Z,10Z,13Z)-hexadecatetraenoyl, 18:2(9Z,12Z)/16:4(4Z,7Z,10Z,13Z)) (rxn34994)
Consumed in:
- 4 NADPH + O2 + Oxidizedferredoxin + Monogalactosyldiacylglycerol (1-(9Z,12Z)-octadecadienoyl,2-(4Z,7Z,10Z,13Z)-hexadecatetraenoyl, 18:2(9Z,12Z)/16:4(4Z,7Z,10Z,13Z)) <=> 2 H2O + 4 NADP + Reducedferredoxin + Monogalactosyldiacylglycerol (1-(9Z,12Z,15Z)-octadecatrienoyl,2-(4Z,7Z,10Z,13Z)-hexadecatetraenoyl, 18:3(9Z,12Z,15Z)/16:4(4Z,7Z,10Z,13Z)) (rxn34985)